Peptidoglycan recognition protein 4 (gene PGLYRP4, UniProt Q96LB8, HMDBP09367); also called Peptidoglycan recognition protein I-beta, Peptidoglycan recognition protein intermediate beta, PGLYRPIbeta, PGRP-I-beta

Organism: Homo sapiens
Type: enzyme
Location: Cytoplasmic
Specific function: Pattern receptor that binds to murein peptidoglycans (PGN) of Gram-positive bacteria. Has bactericidal activity towards Gram-positive bacteria. May kill Gram-positive bacteria by interfering with peptidoglycan biosynthesis. Binds also to Gram-negative bacteria, and has bacteriostatic activity towards Gram-negative bacteria. Plays a role in innate immunity.
Domains: Amidase_2 (PF01510)

Reactions
reaction R04112 (experimental data)

Associated metabolites
L-Alanine; Water; N-Acetylmuramoyl-Ala; N-Acetylmuramate

Gene Ontology
Biological process: peptidoglycan catabolic process; negative regulation of natural killer cell differentiation involved in immune response; negative regulation of interferon-gamma production; growth of symbiont in host; detection of bacterium; defense response to Gram-positive bacterium; innate immune response
Cellular component: membrane; extracellular region; intracellular
Function: hydrolase activity, acting on carbon-nitrogen (but not peptide) bonds, in linear amides; n-acetylmuramoyl-l-alanine amidase activity; binding; protein binding; hydrolase activity, acting on carbon-nitrogen (but not peptide) bonds; hydrolase activity; catalytic activity
Molecular function: zinc ion binding; peptidoglycan receptor activity; peptidoglycan binding; N-acetylmuramoyl-L-alanine amidase activity
Process: cellular carbohydrate metabolism; carbohydrate metabolism; macromolecule metabolism; peptidoglycan metabolism; physiological process; metabolism; peptidoglycan catabolism

References
PMID 12477932